Regulon: RmgR regulon
Species: Paenibacillus sp. JDR-2
Database: RegPrecise 3
Biological process: Rhamnogalacturonides utilization
Regulator family: AraC
Regulator locus tag: Pjdr2_1800
Regulog: RmgR - Bacillales
Regulator type: Transcription factor
Regulation mode: activator
Size: 3 genes in 1 operons
Method: comparative genomics reconstruction; positions are relative to the first gene's start codon

Regulated operons:
- ytcQ-yteP-ytcP. Site: TCAATT-(13)-TCATTA at -141 (score 6.7). Genes: ytcQ (Pjdr2_1802): Predicted unsaturated rhamnogalacturonyl ABC transporter, substrate-binding component; yteP (Pjdr2_1803): Predicted unsaturated rhamnogalacturonyl ABC transporter, permease component 1; ytcP (Pjdr2_1804): Predicted unsaturated rhamnogalacturonyl ABC transporter, permease component 2.
